Reaction: dTDP-beta-L-rhamnose (MNXM1106112) + NADP(+) (MNXM5) = dTDP-4-dehydro-6-deoxy-alpha-D-glucose (MNXM1363974) + H(+) (MNXM1) + NADPH (MNXM738702)
Mass and charge balanced.
Compounds:
- dTDP-beta-L-rhamnose (MNXM1106112; chebi:57510), C16H24N2O15P2, charge -2, SMILES CC1=CN([C@H]2C[C@H](O)[C@@H](COP(=O)([O-])OP(=O)([O-])O[C@H]3O[C@@H](C)[C@H](O)[C@@H](O)[C@H]3O)O2)C(=O)NC1=O
- NADP(+) (MNXM5; chebi:58349), C21H25N7O17P3, charge -3, SMILES NC(=O)C1=CC=C[N+]([C@@H]2O[C@H](COP(=O)([O-])OP(=O)([O-])OC[C@H]3O[C@@H](N4C=NC5=C4N=CN=C5N)[C@H](OP(=O)([O-])[O-])[C@@H]3O)[C@@H](O)[C@H]2O)=C1
- dTDP-4-dehydro-6-deoxy-alpha-D-glucose (MNXM1363974; chebi:57649), C16H22N2O15P2, charge -2, SMILES CC1=CN([C@H]2C[C@H](O)[C@@H](COP(=O)([O-])OP(=O)([O-])O[C@H]3O[C@H](C)C(=O)[C@H](O)[C@H]3O)O2)C(=O)NC1=O
- H(+) (MNXM1; mnx:PROTON), H, charge 1, SMILES [H+]
- NADPH (MNXM738702; chebi:57783), C21H26N7O17P3, charge -4, SMILES NC(=O)C1=CN([C@@H]2O[C@H](COP(=O)([O-])OP(=O)([O-])OC[C@H]3O[C@@H](N4C=NC5=C4N=CN=C5N)[C@H](OP(=O)([O-])[O-])[C@@H]3O)[C@@H](O)[C@H]2O)C=CC1

The same reaction in each source database:
- KEGG: dTDP-L-rhamnose + NADP+ <=> dTDP-4-oxo-6-deoxy-D-glucose + NADPH + H+
- ModelSEED: NADP + dTDP-rhamnose = NADPH + H+ + dTDP-4-oxo-6-deoxy-D-glucose

Names: dTDP-6-deoxy-L-mannose:NADP+ 4-oxidoreductase (3,5-epimerizing); R08935
EC numbers: 1.1.1.-
Source identifiers: KEGG R08935, ModelSEED rxn15874
MetaNetX MNXR112426
